Possible Homo sapiens genes, matched automatically to the figure's text: CD14, LBP, TIRAP, MAL, MYD88, IRAK1, TBK1, TRAF6, IRF3, CD1B, TLR4

Caption: Toll-like receptor 4 (TLR4) signalling. Lipopolysaccharide (LPS) binding to TLR4 with co-stimulatory molecules, CD14, lipopolysaccharide binding protein (LBP), CD11b, CD18 and MD-2, recruits MyD88-dependent and -independent intracellular proteins. MyD88-independent pathway: signalling proteins, TRAM and TRIF, and kinases, IKKε and TBK-1, are recruited to the intracellular domain of TLR4. These are activated and phosphorylate interferon regulatory factor 3 (IRF-3). Phosphorylated IRF-3 translocates into the nucleus for transcription of interferon-β. MyD88-dependent pathway: MyD88 and TIRAP/MAL are recruited to the intracellular domain of the TLR4 receptor. IRAK-4 and IRAK-1 are activated via phosphorylation. IRAK-1 interacts with TRAF6, inducing activation of MAPK and transcription of AP-1 and NF-κB genes to produce pro-inflammatory cytokines and reactive oxygen species (ROS). Activation of the PI3K–AKT pathway results in impaired AP-1/NF-κB cytokine production. IRAK-M negatively regulates MyD88-pathway signalling. Underlined co-stimulatory molecules and signalling proteins represent those that are differentially expressed in the immature immune response. Italicized co-stimulatory molecules and signalling proteins represent those that are differentially expressed in the endotoxin and immune tolerant responses.
Paper: Is the developmentally immature immune response in paediatric sepsis a recapitulation of immune tolerance?. Aline B Maddux, et al. Immunology. 2015 May;145(1):1-10. PMC4405319, F2
Pathway figure: Toll-like receptor 4 (TLR4) signalling
